Regulon: PadR regulon
Organism: Bacillus pumilus SAFR-032
Source: RegPrecise 3
Regulator type: Transcription factor
Regulation mode: repressor
Size: 2 genes in 2 operons
Method: comparative genomics reconstruction; positions are relative to the first gene's start codon
Biological process: Phenolic acid stress response
Effector: p-Coumaric acid; Ferulic acid
Regulator family: PadR
Regulator locus tag: BPUM_0713
Regulog: PadR - Bacillales

Regulated operons:
Operon padR
  Site: AAACATGTCGTGATTTACATGTTT at -77 (score 6.9)
  padR (BPUM_0713): Transcriptional regulator of phenolic acid stress response, PadR family
Operon padC
  Site: AAACATGTAAATCACGACATGTTT at -59 (score 6.9)
  padC (BPUM_0712): Phenolic acid decarboxylase (EC 4.1.1.-)
